MNXR200976: reaction in the MetaNetX namespace

Reaction: a 1,2-diacyl-sn-glycero-3-phospho-(1'-sn-glycerol) + a 1-acyl-sn-glycero-3-phosphate = a 1,2-diacyl-sn-glycero-3-phosphate + 1-acyl-sn-glycero-3-phospho-(1'-sn-glycerol)
Not balanced or not checked.
Compounds:
- a 1,2-diacyl-sn-glycero-3-phospho-(1'-sn-glycerol) (MNXM1364377; chebi:64716), C8H12O10P*2, charge -1, SMILES [*]C(=O)OC[C@H](COP(=O)([O-])OC[C@@H](O)CO)OC([*])=O
- a 1-acyl-sn-glycero-3-phosphate (MNXM728506; chebi:57970), C4H6O7P*, charge -2, SMILES [*]C(=O)OC[C@@H](O)COP(=O)([O-])[O-]
- a 1,2-diacyl-sn-glycero-3-phosphate (MNXM1364417; chebi:58608), C5H5O8P*2, charge -2, SMILES [*]C(=O)OC[C@H](COP(=O)([O-])[O-])OC([*])=O
- 1-acyl-sn-glycero-3-phospho-(1'-sn-glycerol) (MNXM97181; chebi:64840), C7H13O9P*, charge -1, SMILES [*]C(=O)OC[C@@H](O)COP(=O)([O-])OC[C@@H](O)CO

The same reaction in each source database:
- Rhea 67748: a 1-acyl-sn-glycero-3-phosphate + a 1,2-diacyl-sn-glycero-3-phospho-(1'-sn-glycerol) = 1-acyl-sn-glycero-3-phospho-(1'-sn-glycerol) + a 1,2-diacyl-sn-glycero-3-phosphate
